Reaction: H2O + 5-Fluoro-4-methylumbelliferyl phosphate <-> Phosphate + 5-Fluoro-4-methylumbelliferone (SABIO-RK)

Saccharomyces cerevisiae: protein-tyrosine-phosphatase (EC 3.1.3.48), CDC14 (Q00684). Source: Kinetic and Mechanistic Studies of a Cell Cycle Protein Phosphatase Cdc14 (PMID 15128740).
  H2O + 5-Fluoro-4-methylumbelliferyl phosphate => Phosphate + 5-Fluoro-4-methylumbelliferone; rate law Michaelis-Menten; recombinant; pH 7, 30 °C; kcat/Km(5-Fluoro-4-methylumbelliferyl phosphate) 3720 ± 350 M^-1 s^-1, Km(5-Fluoro-4-methylumbelliferyl phosphate) 0.0017 ± 0.0001 M, pKa 7, kcat 6.8 ± 0.2 s^-1